Histone Methyltransferase SETDB1 Promotes Immune Evasion in Colorectal Cancer via FOSB-Mediated Downregulation of MicroRNA-22 through BATF3/PD-L1 Pathway
Histone Methyltransferase SETDB1 Promotes Immune Evasion in Colorectal Cancer via FOSB-Mediated Downregulation of MicroRNA-22 through BATF3/PD-L1 Pathway. Jiale Tian, et al. J Immunol Res. 2022;2022:4012920. PMC9045983, F6

The schematic diagram depicts the molecular mechanism by which SETDB1 stimulates the immune evasion in CRC via the FOSB/miR-22/BATF3/PD-L1 axis. SETDB1 promotes FOSB methylation and inhibits FOSB expression, thereby reducing the expression of miR-22, enhancing BATF3 protein expression, and increasing PD-L1 expression in CRC cells. By this mechanism, SETDB1 augments the proliferation of CRC cells and inhibits their apoptosis as well as attenuating the killing effect of T cells on tumors, thereby favoring the immune escape of CRC.

Text mining of the figure suggests these Homo sapiens genes: SETDB1, FOSB, BATF3
